iPC815: Alanine and Aspartate Metabolism
Organism: Yersinia pestis CO92
8 reactions and 8 genes.

1. Alanine racemase, EC 5.1.1.1
   L-Alanine <=> D-Alanine  (cytosol)
   Genes: alr [YPO0321]

2. D-Amino acid dehydrogenase, EC 1.4.99.1
   D-Alanine + FAD + H2O => FADH2 + Ammonium + Pyruvate  (cytosol)
   Genes: YPO_RS11725 [YPO2147]

3. Valine-pyruvate aminotransferase, EC 2.6.1.66
   3-Methyl-2-oxobutanoate + L-Alanine <=> Pyruvate + L-Valine  (cytosol)
   Genes: YPO_RS21525 [YPO4082]

4. L-asparaginase, EC 3.5.1.38, 3.5.5.4, 3.5.1.1
   L-Asparagine + H2O => L-Aspartate + Ammonium  (periplasm)
   Genes: ansA [YPO2161]

5. Asparagine synthase (glutamine-hydrolysing), EC 6.3.5.4
   L-Aspartate + ATP + L-Glutamine + H2O => AMP + L-Asparagine + L-Glutamate + H+ + Diphosphate  (cytosol)
   Genes: asnB [YPO2623]

6. Aspartate transaminase, EC 2.6.1.1
   2-Oxoglutarate + L-Aspartate <=> L-Glutamate + Oxaloacetate  (cytosol)
   Genes: YPO_RS08045 [YPO1410]

7. Asparagine synthetase, EC 6.3.1.1, 6.3.5.4
   L-Aspartate + ATP + Ammonium => AMP + L-Asparagine + H+ + Diphosphate  (cytosol)
   Genes: asnA [YPO0003]

8. L-aspartase, EC 4.3.1.1
   L-Aspartate => Fumarate + Ammonium  (cytosol)
   Genes: aspA [YPO0348]

Genes: alr, ansA, asnB, asnA, aspA, YPO_RS08045, YPO_RS11725, YPO_RS21525